Automatic matches of the figure's words to Homo sapiens gene names (unchecked): AN, MYC, CAT, RBX1, ERBB2, JUN, NRG4, AR

Caption: Differential gene expression involved in the KEGG pathway regulated by TRF treatment, i.e., (a) cell cycle, (b) p53 signalling pathway, (c) FoxO signalling pathway, (d) Wnt signalling pathway, and (e) ErbB signalling pathway.
Paper: Tocotrienol-Rich Fraction (TRF) Treatment Promotes Proliferation Capacity of Stress-Induced Premature Senescence Myoblasts and Modulates the Renewal of Satellite Cells: Microarray Analysis. Jing Jye Lim, et al. Oxid Med Cell Longev. 2019;2019:9141343. PMC6350575, F2
Pathway figure: Differential gene expression involved in the KEGG pathway regulated by TRF treatment, i.e., (a) cell cycle, (b) p53 signalling pathway, (c) FoxO signalling pathway, (d) Wnt signalling pathway, and (e) ErbB signalling pathway
